Pathway: L-isoleucine biosynthesis
Organism: Methylococcus capsulatus (strain ATCC 33009 / NCIMB 11132 / Bath)

Class: Amino-acid biosynthesis

Sub-pathway: L-isoleucine from 2-oxobutanoate
Step 2 of 4: Ketol-acid reductoisomerase (NADP(+)), gene ilvC (MCA2272), UniProt Q605K9, EC 1.1.1.86
  (2R)-2,3-dihydroxy-3-methylbutanoate + NADP(+) = (2S)-2-acetolactate + NADPH + H(+) [RHEA:22068]
  (2R,3R)-2,3-dihydroxy-3-methylpentanoate + NADP(+) = (S)-2-ethyl-2-hydroxy-3-oxobutanoate + NADPH + H(+) [RHEA:13493]
  Cofactors: Mg(2+)
  Function: Involved in the biosynthesis of branched-chain amino acids (BCAA). Catalyzes an alkyl-migration followed by a ketol-acid reduction of (S)-2-acetolactate (S2AL) to yield (R)-2,3-dihydroxy-isovalerate. In the isomerase reaction, S2AL is rearranged via a Mg-dependent methyl migration to produce 3-hydroxy-3-methyl-2-ketobutyrate (HMKB). In the reductase reaction, this 2-ketoacid undergoes a metal-dependent reduction by NADPH to yield (R)-2,3-dihydroxy-isovalerate.
  Evidence for the pathway: by sequence model
Step 3 of 4: Dihydroxy-acid dehydratase, gene ilvD (MCA2082), UniProt Q606D6, EC 4.2.1.9
  (2R)-2,3-dihydroxy-3-methylbutanoate => 3-methyl-2-oxobutanoate + H2O [RHEA:24809]
  (2R,3R)-2,3-dihydroxy-3-methylpentanoate => (S)-3-methyl-2-oxopentanoate + H2O [RHEA:27694]
  Cofactors: [2Fe-2S] cluster, Mg(2+)
  Function: Functions in the biosynthesis of branched-chain amino acids. Catalyzes the dehydration of (2R,3R)-2,3-dihydroxy-3-methylpentanoate (2,3-dihydroxy-3-methylvalerate) into 2-oxo-3-methylpentanoate (2-oxo-3-methylvalerate) and of (2R)-2,3-dihydroxy-3-methylbutanoate (2,3-dihydroxyisovalerate) into 2-oxo-3-methylbutanoate (2-oxoisovalerate), the penultimate precursor to L-isoleucine and L-valine, respectively.
  Evidence for the pathway: by sequence model
